MNXR152985: 1,6-anhydrous-N-Acetylmuramate kinase

Reaction: N-acetyl-beta-D-muramate 6-phosphate (MNXM1104008) + H(+) (MNXM1) + ADP (MNXM40333) = ATP (MNXM3) + 1,6-anhydrous-N-Acetylmuramate (MNXM90585) + H2O (WATER)
Mass and charge balanced.

The same reaction in each source database:
- ModelSEED rxn08136 (1,6-anhydrous-N-Acetylmuramate kinase; ANHMK): H2O + ATP + 1,6-anhydrous-N-Acetylmuramate = ADP + H+ + MurNAc 6-phosphate
